3-dehydroquinate dehydratase (gene AROD, UniProt Q1JCG7, HMDBP12869); also called 3-dehydroquinase, Type I DHQase, Type I dehydroquinase, DHQ1

Organism: Streptococcus pyogenes MGAS2096
EC: 4.2.1.10
Specific function: Involved in the third step of the chorismate pathway, which leads to the biosynthesis of aromatic amino acids. Catalyzes the cis-dehydration of 3-dehydroquinate (DHQ) and introduces the first double bond of the aromatic ring to yield 3-dehydroshikimate.
Domains: DHquinase_I (PF01487)

Associated metabolites
D-Erythrose

Pathways
Biosynthesis of amino acids (map01230); Biosynthesis of secondary metabolites (map01110); chorismate biosynthesis; Phenylalanine, tyrosine and tryptophan biosynthesis (map00400)

Gene Ontology
Biological process: cellular amino acid biosynthetic process; aromatic amino acid family biosynthetic process; chorismate biosynthetic process
Molecular function: 3-dehydroquinate dehydratase activity

References
PMID 16636287